MNXR136195: Teichoic acid (unsubstituted) export

Reaction: all-trans-undecaprenyl phosphate + glycerol teichoic acid (n=45), linked, unsubstituted = Peptidoglycan polymer (n-1 subunits) + Prenol-45n teichoic acid
Not balanced or not checked.
Compounds:
- all-trans-undecaprenyl phosphate (MNXM1371451; chebi:57654), C55H89O4P, charge -2, SMILES CC(C)=CCC/C(C)=C/CC/C(C)=C/CC/C(C)=C/CC/C(C)=C/CC/C(C)=C/CC/C(C)=C/CC/C(C)=C/CC/C(C)=C/CC/C(C)=C/CC/C(C)=C/COP(=O)([O-])[O-]
- glycerol teichoic acid (n=45), linked, unsubstituted (MNXM8675; seedM:cpd15667)
- Peptidoglycan polymer (n-1 subunits) (MNXM5258; seedM:cpd15666)
- Prenol-45n teichoic acid (MNXM7696; biggM:prenoN_acid)
EC numbers: 3.6.3.40 (Transferred entry: 7.5.2.4)

The same reaction in each source database:
- ModelSEED rxn10194 (Teichoic acid (unsubstituted) export): Prenol-45n teichoic acid + Peptidoglycan polymer (n-1 subunits) = H+ + Undecaprenylphosphate + glycerol teichoic acid (n=45), linked, unsubstituted
